map1ab (ZFIN:ZDB-GENE-100426-3)
Organism: Danio rerio
Type: Gene Ontology causal activity model

Annotated activities:
- map1ab acts causally upstream of or within retina development in camera-type eye [mutant phenotype: PMID 30924555]
- map1ab acts causally upstream of or within glial cell development [mutant phenotype: PMID 30924555]